Candidate Homo sapiens genes, from OCR of the figure and alias matching: TF, FGF21, BAP1, GPX4, ZFP36, NCOA4, GSS, GSR

Caption: Reverse of liver fibrosis by inducing ferroptosis by bioactivated compounds in HSCs. Chrysophanol, liraglutide, wogonoside, danshensu relieve liver fibrosis by inhibiting SLC7A11 to induce ferroptosis. Artemether, wogonoside, erastin, or sorafenib relieve liver fibrosis by acting on p53 to induce ferroptosis, which is involved in regulating ferroptosis via systemic XC. Dihydroartemisinin and curcumol targeting acts on NCOA4, induces ferroptosis, and alleviates liver fibrosis. ATG5 plasmid and NCOA4 plasmid are able to promote the induction of iron death by dihydroartemisinin. Solafennib induced ferroptosis in HIF-1α through the HIF-1α/SLC7A11 pathway. GSK2656157 can promote solafennib to induce ferroptosis in HSCs. Acrylamide, danshensu, isoliquiritigenin, decursin, and celastrol inhibit GPX 4, thereby inducing ferroptosis in HSCs to alleviate liver fibrosis. Sorafenib, erastin, and RSL3 ZFP36 siRNA relieve liver fibrosis by acting on ZFP36 to induce ferroptosis. ATG16L1 mRNA can activate the autophagic ferritin, leading to the ferroptosis of HSCs. Artemether induced ferroptosis in HSCs to relieve liver fibrosis by upregulating IRTF2. Isoliquiritigenin induced ferroptosis in HSCs to relieve liver fibrosis by inhibiting TFR. Ellagic acid downregulates FPN 1 to induce ferroptosis and relieve liver fibrosis. BECN1 mRNA promotes the activation of autophagy to induce ferroptosis in HSCs. m6A induces ferroptosis in HSCs by stabilizing BECN1 mRNA to trigger autophagy activation. NaAsO2 can increase the level of iron ions to induce the iron death of HSCs.
Paper: Recent progress in the effect of ferroptosis of HSCs on the development of liver fibrosis. Rui Tang, et al. Front Mol Biosci. 2023;10(1):1258870. PMC10584331, F2
Pathway figure: Reverse of liver fibrosis by inducing ferroptosis by bioactivated compounds in HSCs
